Curated chemical-gene interactions, Comparative Toxicogenomics Database
Organism: organism not stated

The compound results in decreased activity of protein:
- ABCB1, CYP3A4 (PMID 11724091)
- SLCO1C1 (PMID 38761188)
- TXNIP (PMID 35460826)

The compound binds to protein:
- ABCB1 (PMID 10783826)

The compound metabolite binds to protein:
- ABCB1 (PMID 10783826)

The compound results in increased activity of protein:
- ABCB1 (PMID 22683417)

The compound results in decreased susceptibility to protein:
- OXT (PMID 2339153)

Interactions in context:
- raloxifene-4'-beta-glucuronide inhibits the reaction [the compound results in increased activity of ABCB1 protein] (PMID 22683417)
- raloxifene-6-beta-glucuronide inhibits the reaction [the compound results in increased activity of ABCB1 protein] (PMID 22683417)
- Raloxifene Hydrochloride inhibits the reaction [the compound results in increased activity of ABCB1 protein] (PMID 22683417)
- the compound inhibits the reaction [[ABCB1 protein co-treated with MGMT protein mutant form] results in decreased susceptibility to Etoposide] (PMID 16733832)
- ABCC1 protein promotes the reaction [the compound results in decreased abundance of Glutathione] (PMID 30391378)
- ABCC1 protein results in increased susceptibility to the compound (PMID 30391378)
- the compound inhibits the reaction [[ABCC1 protein co-treated with MGMT protein mutant form] results in decreased susceptibility to Etoposide] (PMID 16733832)
- the compound inhibits the reaction [ABCC1 protein results in increased export of calcein AM] (PMID 30391378)
- CYP3A4 protein affects the metabolism of the compound (PMID 15905061)
- the compound inhibits the reaction [SLCO1C1 protein results in increased uptake of Thyroxine] (PMID 38761188)

Effects on cell and tissue processes:
- the compound results in increased glutathione metabolic process, in Kidney, Cell Line (PMID 30391378)
- [the compound results in increased glutathione metabolic process] which results in decreased abundance of Glutathione, in Kidney, Cell Line (PMID 30391378)
- [ABCC1 protein results in increased susceptibility to the compound] which results in increased negative regulation of cell population proliferation, in Kidney, Cell Line (PMID 30391378)
- [the compound co-treated with Nitroglycerin] inhibits the reaction [AGT protein alternative form results in increased vasoconstriction], in Radial Artery (PMID 14688690)
- the compound results in decreased vasoconstriction, in Blood Vessels (PMID 9313622, 9605596)
- the compound results in increased vasodilation, in Blood Vessels (PMID 8600619)

Compound: Verapamil (MeSH D014700)
